Pentose phosphate pathway in Buchnera aphidicola subsp. Acyrthosiphon pisum (strain Tuc7)

Class: Carbohydrate degradation

Sub-pathway: D-ribose 5-phosphate from D-ribulose 5-phosphate (non-oxidative stage)
Step 1 of 1: Ribose-5-phosphate isomerase A, gene rpiA (BUAPTUC7_405), UniProt B8D7U4, EC 5.3.1.6
  aldehydo-D-ribose 5-phosphate = D-ribulose 5-phosphate [RHEA:14657]
  Function: Catalyzes the reversible conversion of ribose-5-phosphate to ribulose 5-phosphate.
  Evidence for the pathway: by sequence model

Sub-pathway: D-glyceraldehyde 3-phosphate and beta-D-fructose 6-phosphate from D-ribose 5-phosphate and D-xylulose 5-phosphate (non-oxidative stage)
Step 2 of 3: Transaldolase, gene tal (BUAPTUC7_092), UniProt B8D6Z9, EC 2.2.1.2
  D-sedoheptulose 7-phosphate + D-glyceraldehyde 3-phosphate = D-erythrose 4-phosphate + beta-D-fructose 6-phosphate [RHEA:17053]
  Location: Cytoplasm
  Function: Transaldolase involved in the non-oxidative phase in the pentose phosphate pathway. Catalyzes the reversible conversion of sedoheptulose-7-phosphate and D-glyceraldehyde 3-phosphate into erythrose-4-phosphate and beta-D-fructose 6-phosphate. Transaldolase is important for the balance of metabolites in the pentose-phosphate pathway.
  Evidence for the pathway: by sequence model

Sub-pathway: D-ribulose 5-phosphate from D-glucose 6-phosphate (oxidative stage)
Step 2 of 3: 6-phosphogluconolactonase, gene pgl (BUAPTUC7_289), UniProt B8D7I7, EC 3.1.1.31
  6-phospho-D-glucono-1,5-lactone + H2O = 6-phospho-D-gluconate + H(+) [RHEA:12556]
  Function: Catalyzes the hydrolysis of 6-phosphogluconolactone to 6-phosphogluconate.
  Evidence for the pathway: by sequence model
